Regulon: ykkC-yxkD regulon
Species: Rhizobium sp. NGR234
Database: RegPrecise 3
Biological process: Multidrug resistance
Regulator family: RF00442
Regulog: ykkC-yxkD - Rhizobiales
Regulator type: RNA regulatory element
Size: 4 genes in 1 operons
Method: comparative genomics reconstruction; positions are relative to the first gene's start codon

Regulated operons:
Operon uctB-uctP-uctA-speB
  Element: CTGCAGATGTTTCTA... at -202 (score 82.3)
  uctB (NGR_b03900): Urea carboxylase-related ABC transporter, periplasmic substrate-binding protein
  uctP (NGR_b03890): Urea carboxylase-related ABC transporter, permease protein
  uctA (NGR_b03880): Urea carboxylase-related ABC transporter, ATPase protein
  speB (NGR_b03870): Agmatinase (EC 3.5.3.11)
